EC 4.2.3.30: ent-pimara-8(14),15-diene synthase

Reaction catalysed:
- ent-copalyl diphosphate = ent-pimara-8(14),15-diene + diphosphate
Comments:
- Unlike EC 4.2.3.29 which can produce both ent-sandaracopimaradiene and ent-pimara-8(14),15-diene, this diterpene cyclase produces only ent-pimara-8(14),15-diene.
- Ent-pimara-8(14),15-diene is not a precursor in the biosynthesis of either gibberellins or phytoalexins.
Class: Lyases (EC 4.-.-.-) > Carbon-oxygen lyases (EC 4.2.-.-) > Acting on phosphates (EC 4.2.3.-)
Rhea reactions: ent-copalyl diphosphate = ent-pimara-8(14),15-diene + diphosphate (RHEA:25540)
Cofactors recorded on its proteins: Mg(2+) (2)
Pathways recorded on its proteins:
- Secondary metabolite biosynthesis; terpenoid biosynthesis (2)

Swiss-Prot proteins (2 in 2 organisms):
- Aspergillus nidulans (strain FGSC A4 / ATCC 38163 / CBS 112.46 / NRRL 194 / M139) (Emericella nidulans): pbcA (A0A1U8QHE3)
- Oryza sativa subsp. japonica (Rice): KSL5 (Q6Z5J6)
